MNXR116291: Quorum-quenching N-acyl-homoserine lactonase

Reaction: N-(3-oxooctanoyl)-L-homoserine (MNXM12336) = N-(3-Oxooctanoyl)homoserine lactone (MNXM36750) + H2O (WATER)
Mass and charge balanced.
Compounds:
- N-(3-oxooctanoyl)-L-homoserine (MNXM12336; chebi:139327), C12H21NO5, charge 0, SMILES CCCCCC(=O)CC(=O)N[C@@H](CCO)C(=O)O
- N-(3-Oxooctanoyl)homoserine lactone (MNXM36750; keggC:C11841), C12H19NO4, charge 0, SMILES CCCCCC(=O)CC(=O)N[C@H]1CCOC1=O
- H2O (WATER; mnx:WATER), H2O, charge 0, SMILES [H]O[H]
EC numbers: 3.1.1.81 (quorum-quenching N-acyl-homoserine lactonase)

The same reaction in each source database:
- MetaCyc RXN-10047: AAI-1 + H2O => H+ + N-(3-oxooctanoyl)-L-homoserine
- SABIO-RK 13604: H2O + N-(3-Oxooctanoyl)homoserine lactone = N-(3-Oxooctanoyl)-L-homoserine
- ModelSEED rxn17787 (Quorum-quenching N-acyl-homoserine lactonase; RXN-10047.c): H2O + OOHL = H+ + N-(3-oxooctanoyl)-L-homoserine
